CPD-18696 (cpd37255) in ModelSEED biochemistry

formula C51H91N7O16P3RS, charge -4; SMILES *CCCCC[C@H](C)CCC[C@H](C)CCC[C@H](C)CCC[C@H](C)CCC[C@H](C)CCCSCCNC(=O)CCNC(=O)[C@H](O)C(C)(C)COP(=O)([O-])OP(=O)([O-])OC[C@H]1O[C@@H](n2cnc3c(N)ncnc32)[C@H](O)[C@@H]1OP(=O)([O-])[O-]

MetaCyc CPD-18696

Formed in:
- 22 NADPH + 32 H+ + 5 Malonyl-CoA + Acyl-CoA <=> 11 H2O + 22 NADP + 10 CoA + 10 CO2 + CPD-18696 (rxn41366, EC 2.3.1.cw)
Consumed in:
- H2O + CPD-18696 <=> CoA + Mycoketides (rxn43137)